trans-lycopene biosynthesis II (oxygenic phototrophs and green sulfur bacteria) (MetaCyc pathway)

18 reactions in ModelSEED biochemistry, ordered through shared intermediates.

1. 2 Geranylgeranyl diphosphate => PPi + Prephytoene diphosphate
  Geranylgeranyl-diphosphate:geranylgeranyl-diphosphate geranylgeranyltransferase, rxn01489; EC 2.5.1.32, 2.5.1.99
2. Prephytoene diphosphate <=> PPi + 15-cis-Phytoene
  prephytoene diphosphate:geranylgeranyl-diphosphate geranylgeranyltransferase, rxn02945; EC 2.5.1.32
3. 9,15,9'-tricis-zeta-Carotene <=> 9,9'-Di-cis-zeta-carotene
  9,15,9'-tricis-zeta-carotene cis-trans-isomerase, rxn16498; EC 5.2.1.12; dG'0 0.0 +/- 0.0 kcal/mol (eQuilibrator)
4. 9,9'-Di-cis-zeta-carotene + ETR-Quinones <=> 7,9,9'-tricis-Neurosporene + ETR-Quinols
  zeta-carotene desaturase, rxn21668
5. 7,9,9'-tricis-Neurosporene + ETR-Quinones <=> 7,9,7',9'-Tetra-cis-lycopene + ETR-Quinols
  zeta-carotene desaturase, rxn21697
6. 7,9,7',9'-Tetra-cis-lycopene <=> Lycopene
  7,9,7',9'-tetracis-lycopene cis-trans-isomerase, rxn07343; EC 5.2.1.-, 5.2.1.13; dG'0 0.0 +/- 0.0 kcal/mol (eQuilibrator)
7. Plastoquinol-9 + 9,15,9'-tricis-zeta-Carotene => Plastoquinone A + 15,9'-dicis-Phytofluene
  phytoene desaturase (ambiguous), rxn22683
8. Plastoquinol-9 + 15,9'-dicis-Phytofluene => 15-cis-Phytoene + Plastoquinone A
  phytoene desaturase (ambiguous), rxn22681
9. Phytonadiol + 7,9,9'-tricis-Neurosporene => Vitamin K1 + 9,9'-Di-cis-zeta-carotene
  zeta-carotene desaturase, rxn37053
10. 9,9'-Di-cis-zeta-carotene + 2-Demethylmenaquinone 8 <=> 2-Demethylmenaquinol 8 + 7,9,9'-tricis-Neurosporene
  zeta-carotene desaturase, rxn37054
11. 2-Demethylmenaquinone 8 + 7,9,9'-tricis-Neurosporene <=> 7,9,7',9'-Tetra-cis-lycopene + 2-Demethylmenaquinol 8
  zeta-carotene desaturase, rxn37059
12. Phytonadiol + 7,9,7',9'-Tetra-cis-lycopene => Vitamin K1 + 7,9,9'-tricis-Neurosporene
  zeta-carotene desaturase, rxn37058
13. Ubiquinone-8 + 7,9,9'-tricis-Neurosporene => 7,9,7',9'-Tetra-cis-lycopene + Ubiquinol-8
  zeta-carotene desaturase, rxn37060
14. 9,9'-Di-cis-zeta-carotene + Ubiquinone-8 => Ubiquinol-8 + 7,9,9'-tricis-Neurosporene
  zeta-carotene desaturase, rxn37055
15. Ubiquinone-9 + 7,9,9'-tricis-Neurosporene => 7,9,7',9'-Tetra-cis-lycopene + ubiquinol(9)
  zeta-carotene desaturase, rxn37061
16. Ubiquinone-9 + 9,9'-Di-cis-zeta-carotene => 7,9,9'-tricis-Neurosporene + ubiquinol(9)
  zeta-carotene desaturase, rxn37056
17. Ubidecarenone + 7,9,9'-tricis-Neurosporene => 7,9,7',9'-Tetra-cis-lycopene + ubiquinol(10)
  zeta-carotene desaturase, rxn37062
18. Ubidecarenone + 9,9'-Di-cis-zeta-carotene => 7,9,9'-tricis-Neurosporene + ubiquinol(10)
  zeta-carotene desaturase, rxn37057

Classes: Lycopene Biosynthesis; C40 Carotenoid Biosynthesis; Tetraterpenoid Biosynthesis; Carotenoid Biosynthesis; Terpenoid Biosynthesis; Secondary Metabolite Biosynthesis

Contained in: superpathway of carotenoid biosynthesis in plants